YNCK0005C (SGD:S000006558)
GO-CAM causal activity model. Organism: Saccharomyces cerevisiae S288C.

Annotated activities:
- YNCK0005C acts in translational elongation [curator inference: PMID 9023104]
- YNCK0005C has triplet codon-amino acid adaptor activity [match to sequence model: PMID 9023104]
Other statements:
- YNCK0005C (located in cytosol) [curator inference: PMID 9023104]